Pathway: isopentenyl diphosphate biosynthesis via DXP pathway
Organism: Ehrlichia ruminantium (strain Gardel)

Class: Isoprenoid biosynthesis

Sub-pathway: isopentenyl diphosphate from 1-deoxy-D-xylulose 5-phosphate
Step 1 of 6: 1-deoxy-D-xylulose 5-phosphate reductoisomerase, gene dxr (ERGA_CDS_04870), UniProt Q5FHA4, EC 1.1.1.267
  1-deoxy-D-xylulose 5-phosphate + NADPH + H(+) => 2-C-methyl-D-erythritol 4-phosphate + NADP(+) [RHEA:13717]
  Cofactors: Mg(2+), Mn(2+)
  Function: Catalyzes the NADPH-dependent rearrangement and reduction of 1-deoxy-D-xylulose-5-phosphate (DXP) to 2-C-methyl-D-erythritol 4-phosphate (MEP).
  Evidence for the pathway: by sequence model
Step 3 of 6: 4-diphosphocytidyl-2-C-methyl-D-erythritol kinase, gene ispE (ERGA_CDS_03370), UniProt Q5FHM5, EC 2.7.1.148
  4-CDP-2-C-methyl-D-erythritol + ATP = 4-CDP-2-C-methyl-D-erythritol 2-phosphate + ADP + H(+) [RHEA:18437]
  Evidence for the pathway: by sequence model
Step 4 of 6: 2-C-methyl-D-erythritol 2,4-cyclodiphosphate synthase, gene ispF (ERGA_CDS_00950), UniProt Q5FF92, EC 4.6.1.12
  4-CDP-2-C-methyl-D-erythritol 2-phosphate = 2-C-methyl-D-erythritol 2,4-cyclic diphosphate + CMP [RHEA:23864]
  Cofactors: a divalent metal cation
  Evidence for the pathway: by sequence model
Step 5 of 6: 4-hydroxy-3-methylbut-2-en-1-yl diphosphate synthase (flavodoxin), gene ispG (ERGA_CDS_04850), UniProt Q5FHA6, EC 1.17.7.3
  (2E)-4-hydroxy-3-methylbut-2-enyl diphosphate + oxidized [flavodoxin] + H2O + 2 H(+) = 2-C-methyl-D-erythritol 2,4-cyclic diphosphate + reduced [flavodoxin] [RHEA:43604]
  Cofactors: [4Fe-4S] cluster
  Evidence for the pathway: by sequence model
Step 6 of 6: 4-hydroxy-3-methylbut-2-enyl diphosphate reductase, gene ispH (ERGA_CDS_05330), UniProt Q5FFL5, EC 1.17.7.4
  isopentenyl diphosphate + 2 oxidized [2Fe-2S]-[ferredoxin] + H2O = (2E)-4-hydroxy-3-methylbut-2-enyl diphosphate + 2 reduced [2Fe-2S]-[ferredoxin] + 2 H(+) [RHEA:24488]
  dimethylallyl diphosphate + 2 oxidized [2Fe-2S]-[ferredoxin] + H2O = (2E)-4-hydroxy-3-methylbut-2-enyl diphosphate + 2 reduced [2Fe-2S]-[ferredoxin] + 2 H(+) [RHEA:24825]
  Cofactors: [4Fe-4S] cluster
  Evidence for the pathway: by sequence model
